One subsystem of Ankrah2021 - Genome scale metabolic model of Drosophila gut microbe Acetobacter tropicalis (BioModels MODEL2002040004), a genome-scale metabolic model of Acetobacter tropicalis: 14 reactions and 5 genes.

- Dodecanoyl-ACP (n-C12:0ACP) + Glycerol 3-phosphate → 1-dodecanoyl-sn-glycerol 3-phosphate + acyl carrier protein in the cytoplasm. Glycerol-3-phosphate acyltransferase (C12:0) (EC 2.3.1.15), encoded by AtDm6_2381 and AtDm6_2982 and AtDm6_1400.
- 1-dodecanoyl-sn-glycerol 3-phosphate + Dodecanoyl-ACP (n-C12:0ACP) → acyl carrier protein + 1,2-didodecanoyl-sn-glycerol 3-phosphate in the cytoplasm. 1-tetradecanoyl-sn-glycerol 3-phosphate O-acyltransferase (n-C12:0) (EC 2.3.1.51), encoded by AtDm6_2870 or AtDm6_1724.
- Glycerol 3-phosphate + Myristoyl-ACP (n-C14:0ACP) → 1-tetradecanoyl-sn-glycerol 3-phosphate + acyl carrier protein in the cytoplasm. Glycerol-3-phosphate acyltransferase (C14:0) (EC 2.3.1.15), encoded by AtDm6_2381 and AtDm6_2982 and AtDm6_1400.
- 1-tetradecanoyl-sn-glycerol 3-phosphate + Myristoyl-ACP (n-C14:0ACP) → acyl carrier protein + 1,2-ditetradecanoyl-sn-glycerol 3-phosphate in the cytoplasm. 1-tetradecanoyl-sn-glycerol 3-phosphate O-acyltransferase (n-C14:0) (EC 2.3.1.51), encoded by AtDm6_2870 or AtDm6_1724.
- Glycerol 3-phosphate + cis-tetradec-7-enoyl-[acyl-carrier protein] (n-C14:1) → 1-tetradec-7-enoyl-sn-glycerol 3-phosphate + acyl carrier protein in the cytoplasm. Glycerol-3-phosphate acyltransferase (C14:1) (EC 2.3.1.15), encoded by AtDm6_2381 and AtDm6_2982 and AtDm6_1400.
- 1-tetradec-7-enoyl-sn-glycerol 3-phosphate + cis-tetradec-7-enoyl-[acyl-carrier protein] (n-C14:1) → acyl carrier protein + 1,2-ditetradec-7-enoyl-sn-glycerol 3-phosphate in the cytoplasm. 1-tetradec-7-enoyl-sn-glycerol 3-phosphate O-acyltransferase (n-C14:1) (EC 2.3.1.51), encoded by AtDm6_1724 or AtDm6_2870.
- Glycerol 3-phosphate + Palmitoyl-ACP (n-C16:0ACP) → 1-hexadecanoyl-sn-glycerol 3-phosphate + acyl carrier protein in the cytoplasm. Glycerol-3-phosphate acyltransferase (C16:0) (EC 2.3.1.15), encoded by AtDm6_2381 and AtDm6_2982 and AtDm6_1400.
- 1-hexadecanoyl-sn-glycerol 3-phosphate + Palmitoyl-ACP (n-C16:0ACP) → acyl carrier protein + 1,2-dihexadecanoyl-sn-glycerol 3-phosphate in the cytoplasm. 1-hexadecanoyl-sn-glycerol 3-phosphate O-acyltransferase (n-C16:0) (EC 2.3.1.51), encoded by AtDm6_2870 or AtDm6_1724.
- Glycerol 3-phosphate + cis-hexadec-9-enoyl-[acyl-carrier protein] (n-C16:1) → 1-hexadec-9-enoyl-sn-glycerol 3-phosphate + acyl carrier protein in the cytoplasm. Glycerol-3-phosphate acyltransferase (C16:1) (EC 2.3.1.15), encoded by AtDm6_2381 and AtDm6_2982 and AtDm6_1400.
- 1-hexadec-9-enoyl-sn-glycerol 3-phosphate + cis-hexadec-9-enoyl-[acyl-carrier protein] (n-C16:1) → acyl carrier protein + 1,2-dihexadec-9-enoyl-sn-glycerol 3-phosphate in the cytoplasm. 1-hexadec-7-enoyl-sn-glycerol 3-phosphate O-acyltransferase (n-C16:1) (EC 2.3.1.51), encoded by AtDm6_2870 or AtDm6_1724.
- Glycerol 3-phosphate + Octadecanoyl-ACP (n-C18:0ACP) → 1-octadecanoyl-sn-glycerol 3-phosphate + acyl carrier protein in the cytoplasm. Glycerol-3-phosphate acyltransferase (C18:0) (EC 2.3.1.15), encoded by AtDm6_2381 and AtDm6_2982 and AtDm6_1400.
- 1-octadecanoyl-sn-glycerol 3-phosphate + Octadecanoyl-ACP (n-C18:0ACP) → acyl carrier protein + 1,2-dioctadecanoyl-sn-glycerol 3-phosphate in the cytoplasm. 1-octadecanoyl-sn-glycerol 3-phosphate O-acyltransferase (n-C18:0) (EC 2.3.1.51), encoded by AtDm6_2870 or AtDm6_1724.
- Glycerol 3-phosphate + cis-octadec-11-enoyl-[acyl-carrier protein] (n-C18:1) → 1-octadec-11-enoyl-sn-glycerol 3-phosphate + acyl carrier protein in the cytoplasm. Glycerol-3-phosphate acyltransferase (C18:1) (EC 2.3.1.15), encoded by AtDm6_2381 and AtDm6_2982 and AtDm6_1400.
- 1-octadec-11-enoyl-sn-glycerol 3-phosphate + cis-octadec-11-enoyl-[acyl-carrier protein] (n-C18:1) → acyl carrier protein + 1,2-dioctadec-11-enoyl-sn-glycerol 3-phosphate in the cytoplasm. 1-octadec-7-enoyl-sn-glycerol 3-phosphate O-acyltransferase (n-C18:1) (EC 2.3.1.51), encoded by AtDm6_1724 or AtDm6_2870.

Genes: AtDm6_2381, AtDm6_2982, AtDm6_1400, AtDm6_2870, AtDm6_1724

Subsystem: CDP-diacylglycerol biosynthesis